SynGO synapse annotation of Syt5
GO-CAM causal activity model. Organism: Mus musculus.
Rationale: Saegusa et al investigate the subcellular localization of synaptotagmin 5 using PC12 cells stably expressing GFP-tagged syt-5. When neurite outgrowth is induced by NGF-treatment, syt-5 GFP colocalizes with syt-1 in dendrites (ICC). Subcellular fractionation by sucrose gradient centrifugation suggests enrichment of the protein on dense core vesicles. Following these observations, Saegusa et al perform immunoprecipitation of native syt-5 from mouse brain with an antibody raised against the C2A domain of the protein (Fig. 5A) and confirm its expression in the brain (see also Li et al, Nature 1995). Fractionation of mouse brain by sucrose density gradient centrifugation further supports the hypothesis of DCV association of the protein in the brain (Fig. 5 B and C). However, further validation is required. Regarding neuronal subcelluar localization/DCV localization of synaptotagmin-5 (GenBank acc.# U20108), no further literature is available. 5/2/2017 Pim - Based on the known transmembrane topology of the protein, the "integral component of ... membrane" term was chosen.. Experimental description: Materials and Methods Immunoprecipitation-Whole brain or pancreas from an adult ICR female mouse was homogenized

Annotated activities:
1. activity of Syt5 [PMID 12006594]
   occurs in: neuronal dense core vesicle membrane (part of brain) [PMID 12006594]

Gene products: Syt5